acanthoic acid
Rattus norvegicus, Comparative Toxicogenomics Database, MeSH C099958

Interactions in context:
- acanthoic acid inhibits the reaction [TGFB1 protein results in increased expression of ACTA2 protein] (PMID 24802811)
- acanthoic acid inhibits the reaction [TGFB1 protein results in increased expression of NR1H2 protein] (PMID 24802811)
